Pathway: tetrahydrofolate biosynthesis
Organism: Thermotoga maritima (strain ATCC 43589 / DSM 3109 / JCM 10099 / NBRC 100826 / MSB8)

Class: Cofactor biosynthesis

Sub-pathway: 5,6,7,8-tetrahydrofolate from 7,8-dihydrofolate
Step 1 of 1: Dihydrofolate reductase, gene folA (TM_1641), UniProt Q60034, EC 1.5.1.3
  (6S)-5,6,7,8-tetrahydrofolate + NADP(+) = 7,8-dihydrofolate + NADPH + H(+) [RHEA:15009]
  Function: Key enzyme in folate metabolism. Catalyzes an essential reaction for de novo glycine and purine synthesis, and for DNA precursor synthesis (By similarity).
